# High-throughput cluster 232
Organism: Saccharomyces cerevisiae S288C
Source: YHTP2008, clusters from affinity purification and mass spectrometry

Subunits:
- GET2
- GET3

Related known complex: GET complex